Text mining of the figure suggests these Homo sapiens genes: RB1, CTNNB1, APC

Caption: The Hh signaling pathway. When the Hh pathway is inactive, PTCH inhibits SMO, thereby preventing the production of active GLI (GLIA). GLI proteins are additionally sequestered by KIF7 and SUFU, partially degraded by E3 ubiquitin ligase, β-TrCP, and phosphorylated by PKA, GSK-3β, and CK1 to generate the repressor GLI (GLIR). The repressor GLI accumulates and inhibits Hh target gene transcription. Sonic hedgehog (Shh), Indian hedgehog (Ihh), and delta hedgehog (Dhh) are Hh ligands in mammals. When Hh ligands bind to PTCH and co-receptors CDO, BOC, and GAS1, SMO facilitates the production of GLIA, which then activates the transcription of Hh target genes. Ginsenoside Rg3 stably binds to PTCH, inhibiting the activation of SMO. Rh2 and Rg3 inhibits accumulation of GLIA
Paper: Ginseng-derived compounds as potential anticancer agents targeting cancer stem cells. Ji-Sun Lee, et al. J Ginseng Res. 2024 Mar 12;48(3). PMC11068999, F4
Pathway figure: Hh signaling pathway
